Relations of Homo sapiens PHF19 in Comparative Toxicogenomics Database, through Pathway Commons
Gene-to-gene relations here were derived automatically, often by joining two papers through a shared chemical. They need not mean that one gene acts on the other.

PHF19 has its expression controlled by INS [PMID 28628672].
PHF19 has its state changed by AQP7 [PMID 11972053, 32406909]; AQP9 [PMID 11972053, 19341753, 32406909]; AS3MT [PMID 28537708, 32406909]; CTSL [PMID 23968587, 32406909]; GSTO1 [PMID 16930657, 32406909]; PNP [PMID 12928150, 19248796, 32406909]; SLCO1B1 [PMID 16479312, 32406909].
PHF19 is affected by (+)-catechin [PMID 24763279]; (-)-epigallocatechin 3-gallate [PMID 22079256]; 17beta-estradiol [PMID 19167446, 32387340]; 2,3,7,8-tetrachlorodibenzodioxine [PMID 22574217]; 2-palmitoylglycerol [PMID 37199045]; 3-isobutyl-1-methyl-7H-xanthine [PMID 28628672]; 4,4'-sulfonyldiphenol [PMID 28628672]; Bisphenol B [PMID 32387340]; CGP 52608 [PMID 28238834]; Copper [PMID 20971185]; Enterolactone [PMID 19167446]; Indeno[1,2,3-cd]pyrene [PMID 32251684]; N-Nitrosopyrrolidine [PMID 32234424]; Resveratrol [PMID 19167446]; acrolein [PMID 32699268]; acrylamide [PMID 32763439]; all-trans-retinoic acid [PMID 20488242, 21934132, 23724009]; alpha-pinene [PMID 32699268]; arsenite(3-) [PMID 32406909]; benzo[a]pyrene [PMID 27901495]; beryllium sulfate [PMID 35679967]; bisphenol A [PMID 25181051, 29275510, 30816183, 32387340, 32528016, 36737804]; bisphenol F [PMID 31601247]; butanal [PMID 26079696]; calcitriol [PMID 21592394].
PHF19 is affected by cisplatin [PMID 27392435]; cobalt dichloride [PMID 19320972, 24386269]; coumestrol [PMID 19167446]; cyclosporin A [PMID 25562108]; dexamethasone [PMID 28628672]; diallyl trisulfide [PMID 34995734]; dicrotophos [PMID 28302478]; fulvestrant [PMID 31601247]; indometacin [PMID 28628672]; nickel atom [PMID 25583101]; ozone [PMID 32699268]; palbociclib [PMID 22869556]; phenethyl isothiocyanate [PMID 26678675]; potassium chromate [PMID 22079256]; propanal [PMID 26079696]; silicon dioxide [PMID 25895662]; sodium arsenite [PMID 29301061, 34032870]; sunitinib [PMID 31533062]; testosterone [PMID 21592394]; trichostatin A [PMID 28542535]; troglitazone [PMID 19140230]; urethane [PMID 28818685]; valproic acid [PMID 23179753, 25979313, 27188386, 28001369, 29154799]; volatile organic compound [PMID 32699268]; vorinostat [PMID 27188386].
PHF19 is in a complex with G3BP1; RORA.